Lsr, lipolysis stimulated lipoprotein receptor (Mus musculus)
============================================================

Lipid-related gene in the LIPID MAPS Proteome Database (LMP005150). Gene ID 54135. UniProt Q99KG5.

Synonyms: ILDR3; Lisch7
Map Location: 7 B1 7
Disruption Phenotype: Death between E12.5 and E15.5 probably due to impaired liver and embryonic development. {ECO:0000269 PubMed:15265030}.
Function: Probable role in the clearance of triglyceride-rich lipoprotein from blood. Binds chylomicrons, LDL and VLDL in presence of free fatty acids and allows their subsequent uptake in the cells (By similarity). {ECO:0000250}.
Similarity: Belongs to the immunoglobulin superfamily. LISCH7 family. {ECO:0000305}.
Similarity: Contains 1 Ig-like V-type (immunoglobulin-like) domain. {ECO:0000305}.
Subcellular Location: Cell membrane {ECO:0000305}; Single-pass type I membrane protein {ECO:0000305}.
Subunit: Homotrimer or homotetramer. {ECO:0000250}.
Tissue Specificity: Specifically expressed in liver and to a lower extent in kidney (at protein level). Also detected in brain, testis, ovaries, adrenal gland, intestine, muscle, and lung. {ECO:0000269 PubMed:15265030}.
GO function: lipoprotein particle receptor activity (TAS); low-density lipoprotein particle binding (TAS)
GO process: embryo development (IMP); lipoprotein transport (TAS); liver development (IMP); receptor-mediated endocytosis (TAS); regulation of lipid metabolic process (IEA)
GO component: chylomicron (IEA); extracellular vesicular exosome (IEA); integral component of membrane (IEA); low-density lipoprotein particle (IEA); plasma membrane (IDA); very-low-density lipoprotein particle (IEA)
Domains: Immunoglobulin subtype; Immunoglobulin-like fold; LISCH7